Curated chemical-gene interactions, Comparative Toxicogenomics Database
Organism: Homo sapiens

Interactions in context:
- the compound binds to and results in increased activity of HCAR2 protein (PMID 20184326)

Compound: MK 6892 (MeSH C549062)
